Type: protein
Organism: Homo sapiens

Targets:
- [this protein] down-regulates ETS1 by binding. PMID 9566892
- [this protein] down-regulates MYB by binding. PMID 9566892
- [this protein] increases the expression of MMP13 by transcriptional regulation (indirect). PMID 20067416

Regulator: MAF
Identifier: O75444
Protein name: Transcription factor Maf